TLR4: innate immunity interactions
Curated in InnateDB. Organism: Homo sapiens.

- CD14 physically associates with TLR4 (physical association; CD14 DNA). fluorescent resonance energy transfer, monocyte, PMID 11745332
- CIRBP physically associates with LY96 (MD2) and TLR4 (physical association). surface plasmon resonance array, PMID 24097189
- CIRBP physically associates with TLR4 (physical association). surface plasmon resonance array, PMID 24097189
- LY96 (MD2) physically associates with TLR4 (physical association). surface plasmon resonance array, PMID 24097189
- S100A4 and S100A9 physically associate with TLR4::LY96 heterodimer (physical association). affinity technology, PMID 23667563
- S100A4 physically associates with TLR4::LY96 heterodimer (physical association). affinity technology, PMID 23667563
- S100A9 physically associates with TLR4::LY96 heterodimer (physical association). affinity technology, PMID 23667563
- SRC physically associates with TLR4 (physical association). anti bait coimmunoprecipitation, astrocyte, brain, PMID 20379791